One subsystem of Chang2011_MetabolicNetworkReconstruction_ChlamydomonasReinhardtii (BioModels MODEL1106200000), a genome-scale metabolic model of Chlamydomonas reinhardtii: 22 reactions and 15 genes.

reaction | equation | compartment | EC | gene rule | PMID
epimelibiose galactohydrolase | Epimelibiose + H2O → D-Galactose + D-Mannose | chloroplast | 3.2.1.22 | CRv4_Au5.s1.g1496.t1 | -
galactokinase, chloroplast | ATP + D-Galactose → ADP + alpha-D-Galactose 1-phosphate + H+ | chloroplast | 2.7.1.6 | CRv4_Au5.s2.g8952.t1 | -
galactokinase | ATP + D-Galactose → ADP + alpha-D-Galactose 1-phosphate + H+ | cytosol | - | CRv4_Au5.s17.g7691.t1 or CRv4_Au5.s2.g8952.t1 | -
galactose oxidase | D-Galactose + H2O + O2 → D-Galactonate + H+ + Hydrogen peroxide | nucleus | 1.1.3.9 | CRv4_Au5.s13.g5073.t1 | -
galactosylglycerol galactohydrolase | Galactosylglycerol + H2O → D-Galactose + Glycerol | chloroplast | 3.2.1.22 | CRv4_Au5.s1.g1496.t1 | -
Lactose galactohydrolase | H2O + Lactose → D-Galactose + alpha-D-glucose | chloroplast | 3.2.1.108, 3.2.1.23 | CRv4_Au5.s2.g9145.t1 or CRv4_Au5.s2.g9146.t1 or CRv4_Au5.s2.g9195.t1 or CRv4_Au5.s8.g15051.t1 | -
Melibiitol galactohydrolase | H2O + melibiitol → D-Galactose + D-Sorbitol | chloroplast | 3.2.1.22 | CRv4_Au5.s1.g1496.t1 | -
3-O-alpha-D-Galactosyl-1D-myo-inositol galactohydrolase | 1-alpha-D-Galactosyl-myo-inositol + H2O → D-Galactose + myo-Inositol | chloroplast | 3.2.1.22 | CRv4_Au5.s1.g1496.t1 | -
UTP---glucose-1-phosphate uridylyltransferase | D-Glucose 1-phosphate + H+ + UTP → Diphosphate + UDP-glucose | cytosol | - | CRv4_Au5.s4.g11868.t1 | -
UDP-glucose 4-epimerase | UDP-glucose ⇌ UDP-galactose | cytosol | - | CRv4_Au5.s9.g15492.t1 | -
inositol 3-alpha-galactosyltransferase | myo-Inositol + UDP-galactose → 1-alpha-D-Galactosyl-myo-inositol + H+ + UDP | cytosol | 2.4.1.123 | CRv4_Au5.s10.g101.t1 | -
1-alpha-D-Galactosyl-myo-inositol:sucrose | 1-alpha-D-Galactosyl-myo-inositol + Sucrose → myo-Inositol + Raffinose | cytosol | 2.4.1.82 | - | -
galactinol---raffinose galactosyltransferase | 1-alpha-D-Galactosyl-myo-inositol + Raffinose → myo-Inositol + stachyose | chloroplast | 2.4.1.67 | CRv4_Au5.s16.g6387.t1 | -
stachyose fructohydrolase | H2O + stachyose → beta-D-fructose + manninotriose | chloroplast | - | CRv4_Au5.s12.g2840.t1 | -
manninotriose galactohydrolase | H2O + manninotriose → D-Galactose + Melibiose | chloroplast | 3.2.1.22 | CRv4_Au5.s1.g1496.t1 | -
melibiose galactohydrolase (glc-A) | H2O + Melibiose → D-Galactose + alpha-D-glucose | chloroplast | - | CRv4_Au5.s1.g1496.t1 | -
melibiose galactohydrolase (glc-B) | H2O + Melibiose → D-Galactose + beta-D-glucose | chloroplast | 3.2.1.22 | CRv4_Au5.s1.g1496.t1 | -
stachyose galactohydrolase | H2O + stachyose → D-Galactose + Raffinose | chloroplast | 3.2.1.22, 3.2.1.26 | CRv4_Au5.s1.g1496.t1 | -
raffinose fructohydrolase | H2O + Raffinose → beta-D-fructose + Melibiose | chloroplast | - | CRv4_Au5.s12.g2840.t1 | -
Raffinose galactohydrolase | H2O + Raffinose → D-Galactose + Sucrose | chloroplast | 3.2.1, 3.2.1.22 | CRv4_Au5.s1.g1496.t1 | -
sucrose glucohydrolase (glc-A) | H2O + Sucrose → beta-D-fructose + alpha-D-glucose | chloroplast | 3.2.1.20, 3.2.1.26, 3.2.1.48 | CRv4_Au5.s3.g11038.t1 or CRv4_Au5.s9.g15783.t1 | -
sucrose glucohydrolase (glc-B) | H2O + Sucrose → beta-D-fructose + beta-D-glucose | chloroplast | - | CRv4_Au5.s3.g11038.t1 or CRv4_Au5.s9.g15783.t1 | -

Subsystem: Galactose metabolism